Cysteamine
Rattus norvegicus, Comparative Toxicogenomics Database, MeSH D003543

Cysteamine results in increased expression of protein:
- Ctsd, Mpo (PMID 20165931)
- Hmox1, Sod2 (PMID 10942521)

Cysteamine results in decreased expression of protein:
- Ghrl, Sst (PMID 15778430)

Cysteamine results in increased expression of mRNA:
- Hmox1, Sod2 (PMID 10942521)

Cysteamine results in increased activity of protein:
- Cyp7a1 (PMID 1175606)

Cysteamine results in decreased expression of mRNA:
- Ghrl (PMID 15778430)

Interactions in context:
- Omeprazole inhibits the reaction [Cysteamine results in increased expression of CTSD protein] (PMID 20165931)
- thamira parpam inhibits the reaction [Cysteamine results in increased expression of CTSD protein] (PMID 20165931)
- Cysteamine results in increased expression of and results in increased secretion of GHRL protein (PMID 15778430)
- [Cysteamine results in increased expression of HMOX1] which results in increased expression of SOD2 (PMID 10942521)
- [stannous mesoporphyrin results in decreased activity of HMOX1 protein] inhibits the reaction [Cysteamine results in increased expression of SOD2 protein] (PMID 10942521)
- geraniol inhibits the reaction [Cysteamine results in increased expression of MPO protein] (PMID 24337826)
- Omeprazole inhibits the reaction [Cysteamine results in increased expression of MPO protein] (PMID 20165931)
- thamira parpam inhibits the reaction [Cysteamine results in increased expression of MPO protein] (PMID 20165931)

Effects on cell and tissue processes:
- Cysteamine results in increased glutathione metabolic process, in Gastric Mucosa (PMID 24337826)
- [Cysteamine results in increased glutathione metabolic process] which results in decreased abundance of Glutathione, in Gastric Mucosa (PMID 24337826)
- geraniol inhibits the reaction [Cysteamine results in increased glutathione metabolic process], in Gastric Mucosa (PMID 24337826)
- geraniol inhibits the reaction [[Cysteamine results in increased glutathione metabolic process] which results in decreased abundance of Glutathione], in Gastric Mucosa (PMID 24337826)
